The Photosynthetic Reaction Center (PRC) Family (TC 3.E.2)
==========================================================

Transporter Classification Database family. Class 3: Primary Active Transporters; subclass 3.E: Light absorption-driven transporters.

Photosynthesis converts solar energy to chemical energy by means of photosystem (PS)s I and II. They use the energy of absorbed photons to translocate electrons across the membrane. Similarly, bacterial reaction centers (RCs) together with the cytochrome b6f complex mediate the conversion of electromagnetic energy (light) into electrochemical energy (pmf) by transmembrane electron and proton transport during photosynthesis. In this process electron transfer to quinone is coupled to proton transfer. Both PSI and PSII of plants and cyanobacteria belong to the PRC superfamily, but they are more complex than the purple bacterial members. For example, cyanobacterial PSI exists as a trimer (3 x 360 kDa), and each monomer consists of at least eleven dissimilar protein subunits. These proteins coordinate more than 100 cofactors. Light harvesting (LH) complexes feed photons into the PSs. The structure of the pea PSI-LHCI complex of 600 KDa has been solved to 2.8 Å resolution showing pigments and co-factors (Qin et al. 2015). The cryo-EM structure of a monomeric RC-LH1-PufX supercomplex (2.6 Å resolution) with high-carotenoid content from Rhodobacter capsulatus has been determined (Bracun et al. 2023). The roles of integral polypeptides in excitation energy transfer of the photosynthetic RC-LH1 aupercomplexes has been discussed (Thwaites et al. 2023). The absence of PufX increases both the LH1 --> RC excitation energy transfer lifetime and distribution due to the role of PufX in defining the interaction and orientation of the RC within the LH1 ring. While the absence of PufY leads to the conformational shift of several LH1 subunits toward the RC, it does not result in a marked change in the excitation energy transfer lifetime (Thwaites et al. 2023).

Only six bacterial phyla contain chlorophototrophs: Cyanobacteria, Chlorobi, Proteobacteria, Chloroflexi, Firmicutes and Acidobacteria (Bryant et al., 2006; 2007). In chlorophototrophs, light energy is transduced into chemical potential energy by reaction centers, photo-oxidoreductases that form two families of BChl/Chl-containing, pigment-protein complexes (Golbeck, 1993). Type 1 reaction centers include cyanobacterial Photosystem I and the homodimeric reaction centers of Chlorobi and heliobacteria (Firmicutes). Type 2 reaction centers include cyanobacterial Photosystem II and the reaction centers of Proteobacteria and Chloroflexi. Although their subunits are not discernibly similar in sequence, the two reaction-center types probably share a common evolutionary origin because their electron-transfer domains have similar structures and cofactor arrangements (Schubert et al., 1998).

In its photocycle, PSI captures light energy by a large internal antenna system and guides it to the core of the reaction center with high efficiency. After primary charge separation initiated by excitation of the chlorophyll dimer P700, the electron passes along the electron transfer chain (ETC) consisting of the spectroscopically identified cofactors A0 (Chla), A1 (phylloquinone) and the Fe4S4 clusters FX, FA and FB. At the stromal (cytoplasmic) side, the electron is donated by FB to ferredoxin (or flavodoxin) and then transferred to NADP+ reductase. The reaction cycle is completed by re-reduction of P700 by cytochrome c6 (or plastocyanin) at the inner (lumenal) side of the membrane. The electron carried by cytochrome c6 is provided by PSII by way of a pool of plastoquinones and the cytochrome b6/f complex. Stressor-induced photosynthetic responses are based on numerous and interacted processes that can restrict their experimental investigation. The development of mathematical models of photosynthetic processes is an important way of investigating these responses. Sukhova et al. 2022 developed a two-dimensional model of photosynthesis in plant leaves that was based on the Farquhar-von Caemmerer-Berry model of CO2 assimilation and descriptions of other processes including the stomatal and transmembrane CO2 fluxes, lateral CO2 and HCO3- fluxes, transmembrane and lateral transport of H+ and K+, interaction of these ions with buffers in the apoplast and cytoplasm, light-dependent regulation of H+-ATPase in the plasma membrane, etc.

In photosynthetic membranes of cyanobacteria, algae, and higher plants, photosystem I (PSI) mediates light-driven transmembrane electron transfer from plastocyanin or cytochrome c6 to the ferredoxin-NADP complex. The oxidoreductase function of PSI is sensitized by a reversible photooxidation of primary electron donor P700, which launches a multistep electron transfer via a series of redox cofactors of the reaction center (RC) (Melkozernov et al. 2006). The excitation energy for the functioning of the primary electron donor in the RC is delivered via the chlorophyll core antenna in the complex with peripheral light-harvesting antennas. Supermolecular complexes of the PSI acquire remarkably different structural forms of the peripheral light-harvesting antenna complexes, including distinct pigment types and organizational principles. The PSI core antenna, being the main functional unit of the supercomplexes, provides an increased functional connectivity in the chlorophyll antenna network due to dense pigment packing resulting in a fast spread of the excitation among the neighbors. Functional connectivity within the network as well as the spectral overlap of antenna pigments allows equilibration of the excitation energy in the depth of the whole membrane within picoseconds and loss-free delivery of the excitation to primary donor P700 within 20-40 ps (Melkozernov et al. 2006). Low-light-adapted cyanobacteria under iron-deficiency conditions extend this capacity via assembly of efficiently energy coupled rings of CP43-like complexes around the PSI trimers. In green algae and higher plants, less efficient energy coupling in the eukaryotic PSI-LHCI supercomplexes is probably a result of the structural adaptation of the Chl a/b binding LHCI peripheral antenna that not only extends the absorption cross section of the PSI core but participates in regulation of excitation flows between the two photosystems as well as in photoprotection.

Oxygenic photosynthesis in plants, algae and cyanobacteria is initiated at photosystem II, a homodimeric multisubunit protein-cofactor complex embedded in the thylakoid membrane. Photosystem II captures sunlight and powers the unique photo-induced oxidation of water to atmospheric oxygen. Crystallographic investigations of cyanobacterial photosystem II had provided several medium-resolution structures (3.8 to 3.2 Å) that explain the general arrangement of the protein matrix and cofactors, but do not give a full picture of the complex. A more complete cyanobacterial photosystem II structure has been obtained by Loll et al. (2005). It shows locations of and interactions between 20 protein subunits and 77 cofactors per monomer. Assignment of 11 β-carotenes yielded insights into electron and energy transfer and photo-protection mechanisms in the reaction centre and antenna subunits. The high number of 14 integrally bound lipids reflects the structural and functional importance of these molecules for flexibility within and assembly of photosystem II. A lipophilic pathway was proposed for the diffusion of secondary plastoquinone that transfers redox equivalents from photosystem II to the photosynthetic chain. The structure provides information about the Mn4Ca cluster, where oxidation of water takes place. These studies uncover near-atomic details necessary to understand the processes that convert light to chemical energy (Loll et al., 2005).

Bacterial RCs consist of three subunits (L, M and H) containing 5, 5 and 1 transmembrane α-helical spanners (TMSs), respectively. The L and M chains are homologous to each other and to the D1 and D2 proteins of plant photosystem II. The 3-dimensional structures of RC from Rhodopseudomonas viridis and Rhodobacter sphaeroides (Deisenhofer and Michel, 1989, 1991; Feher et al., 1992) as well as photosystem I of the cyanobacterium, Synechococcus elongatus (Jordan et al., 2001) have been solved. The cofactors in the former are (1) a bacteriochlorophyll dimer (D), two bacteriochlorophyll monomers (BA and BB), two bacteriopheophytins (φA and φB), two ubiquinones (QA and QB) and a non-heme ferrous iron. Light ejects an electron from D, and the electron is transferred across the membrane, preferentially along the A branch, in a series of steps via φA and QA to QB. After reduction of D+ by cytochrome c2, light ejects a second electron from D to produce the fully reduced QB2-

The proton transfer events involve protonation of QB using protons from the aqueous solution on the cytoplasmic side of the membrane as QB is reduced by electrons derived from D. The two protons are proposed to be transferred through the hydrophobic domain of RC to QB by proton transfer via two pathways, the first involving Asp213 and Ser223 in the L subunit, the second involving Asp213 and Glu212 in the L subunit. QH2 then dissociates from RC, diffuses to the periplasmic side of the membrane, and is oxidized by the cytochrome bc1 (b6f) complex (TC #3.D.3) with the release of the two protons into the periplasm. In this overall process, protons are therefore transported across the membrane generating a pmf (Cogdell et al., 1999; Okamura and Feher, 1992; Miksovska et al., 1999).

Because proton transport is not mediated solely by the RC and depends on the functioning of the cytochrome bc complex as well as diffusible QH2, the RC is a 'partial' H+ transport system that initiates and provides the energy for H+ flux but does not by itself catalyze transmembrane H+ transport. For this reason, RC plus cytochrome b6f plus quinone comprises the multicomponent transport system. Chromatophores containing the RC and LH1 can interface with a conducting support to allow capture and conversion of solar energy as an alternative fuel (Harrold et al. 2013).

LHC (light-harvesting complex) proteins of plants and algae are involved both in collecting light energy for driving the primary photochemical reactions of photosynthesis and in photoprotection when the absorbed light energy exceeds the capacity of the photosynthetic apparatus (Rochaix and Bassi 2019). These proteins usually contain three TMSs which span the thylakoid membranes and bind several chlorophyll, carotenoid and lipid molecules. The LHC protein family includes LHC-like proteins containing one, two, three or even four TMSs. One-helix proteins are present in eukaryotic photosynthetic organisms as well as cyanobacteria where they have been named high light-inducible proteins. These small proteins may be the ancestors of the members of the extant LHC protein family which arouse through gene duplications, deletions and fusions as suggested by Rochaix and Bassi 2019. During evolution, some of these proteins may have diverged and acquired novel functions. In most cases, LHC-like proteins are induced in response to various stress conditions including high light, high salinity, elevated temperature and nutrient limitation. Several of these proteins play key roles in photoprotection, notably in non-photochemical quenching of absorbed light energy, and they appear to be involved in the regulation of chlorophyll synthesis and the assembly and repair of Photosystems II and I, possibly by mediating the insertion of newly synthesized pigments into the photosynthetic reaction centers (Rochaix and Bassi 2019).

Reaction center-light harvesting 1 (RC-LH1) complexes are the fundamental units of bacterial photosynthesis, which use solar energy to power the reduction of quinone to quinol prior to the formation of the proton gradient that drives ATP synthesis. The dimeric RC-LH1-PufX complex of Rhodobacter sphaeroides is composed of 64 polypeptides and 128 cofactors, including 56 LH1 bacteriochlorophyll a (BChl a) molecules that surround and donate energy to the two RCs. The 3D structure of the complex has been determined to 8 Å by X-ray crystallography (Qian et al. 2013). Each half of the dimeric complex consists of a RC surrounded by an array of 14 LH1 αβ subunits, with two BChls sandwiched between each αβ pair of transmembrane helices. The N- and C-terminal extrinsic domains of PufX promote dimerization by interacting with the corresponding domains of an LH1 β polypeptide from the other half of the RC-LH1-PufX complex. Close contacts between PufX, an LH1 αβ subunit, and the cytoplasmic domain of the RC-H subunit prevent the LH1 complex from encircling the RC to create a channel connecting the RC QB site to an opening in the LH1 ring, allowing Q/QH2 exchange with the external quinone pool. Qian et al. 2013 also identified a channel that connects the two halves of the dimer, potentially forming a long-range pathway for quinone migration along rows of RC-LH1-PufX complexes in the membrane. The structure of the RC-LH1-PufX complex explains the crucial role played by PufX in dimer formation and shows how quinone traffic traverses the LH1 complex as it shuttles between the RC and the cytochrome bc1 complex.

Channels and pathways for the transfer of substrates (water, plastoquinone (PQ)) and products (electrons, protons, oxygen, reduced PQ (PQH2)) to and from the redox active catalytic sites of photosystem II (PSII) have been identified (Murray and Barber 2007). A putative oxygen channel is about 21 Å in length, leading from the water splitting site to the lumen. This channel follows a path along the lumenal surface of CP43, passing across the interface of the large extrinsic loop which joins the fifth and sixth transmembrane helices of this chlorophyll binding protein. In so doing it seems to minimise interactions with the excited states of chlorophylls bound within the PSII complex, especially those that constitute the primary electron donor, P680. Two additional channels leading from the water splitting site, and also exiting at the lumen, were also identified. Their hydrophilic nature suggests that they probably facilitate the delivery of water to, and protons from, the catalytic site (Murray and Barber 2007).

A series of integral membrane proteins of known structure and varying degrees of sequence identity have been compared. These proteins include photosynthetic reaction centers from proteobacteria and cyanobacterial photosystems I and II, as well as cytochrome oxidase, bacteriorhodopsin and cytochrome b. The reaction center complexes show conservation of the core structure of 5 transmembrane helices, strongly implying common ancestry, whereas the other proteins have structures that are unrelated (Sadekar et al. 2006).

In green sulfur bacteria, light is absorbed primarily by the chlorosomes, and its energy is transferred via the Fenna-Matthews-Olson (FMO) proteins to a homodimeric reaction center (RC). Xie et al. 2023 reported the cryoEM structure of the intact FMO-RC apparatus from Chlorobaculum tepidum at 2.5 Å resolution. The FMO-RC apparatus presents an asymmetric architecture and contains two FMO trimers that show different interaction patterns with the RC core. Furthermore, the two permanently bound transmembrane subunits PscC, which donate electrons to the special pair, interact only with the two large PscA subunits. This structure fills a gap in our understanding of the transfer of energy from antenna to the electron transport chain of this RC and the transfer of electrons from reduced sulfur compounds to the special pair (Xie et al. 2023).

The overall reaction is:

2H+ (in) + 2hν → 2H+ (out)